Biotransformation rule bt0078: Nitrobenzenoid -> Hydroxylaminobenzenoid (EAWAG-BBD)

Aerobic Likelihood: Neutral
EAWAG-BBD Reaction(s):
- 4-Amino-2,6-dinitrotoluene (Cc1c(cc(N)cc1[N+]([O-])=O)[N+]([O-])=O) + 2NAD(P)H + 2H+ => 4-Amino-2-hydroxylamino-6-nitrotoluene (Cc1c(NO)cc(N)cc1[N+]([O-])=O) + 2NAD(P)+ + H2O; catalysed by NAD(P)H nitroreductase (EC 1.7.1.-); reference: Fiorella PD, Spain JC. Appl Environ Microbiol (1997) 63(5): 2007-2015.
- 2,4-Diamino-6-nitrotoluene (Cc1c(N)cc(N)cc1[N+]([O-])=O) + 4H+ + 4e- => 2,4-Diamino-6-hydroxylaminotoluene (Cc1c(N)cc(N)cc1NO) + H2O; catalysed by hydrogenase (EC 1.12.7.2); reference: Preuss A, Fimpel J, Diekert G. Arch Microbiol (1993) 159(4): 345-53.
- 2,4-Diamino-6-nitrotoluene (Cc1c(N)cc(N)cc1[N+]([O-])=O) + 4H+ + 4e- => 2,4-Diamino-6-hydroxylaminotoluene (Cc1c(N)cc(N)cc1NO) + H2O; catalysed by carbon monoxide dehydrogenase (EC 1.2.99.2); reference: Preuss A, Fimpel J, Diekert G. Arch Microbiol (1993) 159(4): 345-53.
- 4-Hydroxylamino-2,6-dinitrotoluene (Cc1c(cc(NO)cc1[N+]([O-])=O)[N+]([O-])=O) + 2NADPH + 2H+ => 2,4-Dihydroxylamino-6-nitrotoluene (Cc1c(NO)cc(NO)cc1[N+]([O-])=O) + 2NADP+ + H2O; catalysed by nitrobenzene nitroreductase (EC 1.7.1.-); reference: Fiorella PD, Spain JC. Appl Environ Microbiol (1997) 63(5): 2007-2015.
- o-Nitrobenzoate ([O-]C(=O)c1ccccc1[N+]([O-])=O) + NADPH + H+ + NADPH + H+ => o-Hydroxylaminobenzoate (ONc1ccccc1C([O-])=O) + NADP+ + H2O + NADP+; catalysed by nitrobenzoate nitroreductase (EC 1.7.1.-); via [o-Nitrosobenzoate]; reference: Chauhan A, Jain RK. Biochem Biophys Res Commun (2000) 267(1): 236-44.
- 3-Nitrophenol (Oc1cccc(c1)[N+]([O-])=O) + 2NADH + 2H+ => 3-Hydroxyaminophenol (ONc1cccc(O)c1) + 2NAD+ + H2O; catalysed by 3-nitrophenol nitroreductase (EC 1.7.1.-); reference: Schenzle A, Lenke H, Fischer P, Williams PA, Knackmuss H. Appl Environ Microbiol (1997) 63(4): 1421-1427.
- 2,4,6-Trinitrotoluene (Cc1c(cc(cc1[N+]([O-])=O)[N+]([O-])=O)[N+]([O-])=O) + 2NADPH + 2H+ => 4-Hydroxylamino-2,6-dinitrotoluene (Cc1c(cc(NO)cc1[N+]([O-])=O)[N+]([O-])=O) + 2NADP+ + H2O; catalysed by nitrobenzene nitroreductase (EC 1.7.1.-); reference: Fiorella PD, Spain JC. Appl Environ Microbiol (1997) 63(5): 2007-2015.
- 2,4,6-Trinitrotoluene (Cc1c(cc(cc1[N+]([O-])=O)[N+]([O-])=O)[N+]([O-])=O) + 2NAD(P)H + 2H+ => 2-Hydroxylamino-4,6-dinitrotoluene (Cc1c(NO)cc(cc1[N+]([O-])=O)[N+]([O-])=O) + 2NAD(P)+ + H2O; catalysed by NAD(P)H nitroreductase (EC 1.7.1.-); reference: Vorbeck C, Lenke H, Fischer P, Spain JC, Knackmuss HJ. Appl Environ Microbiol (1998) 64(1): 246-252.
Enzymes whose known reactions match this rule in silico (enviLink): carbon monoxide dehydrogenase (EC 1.2.7.4); 3-nitrophenol nitroreductase (EC 1.7.1.-).